Pathway: L-arabinose degradation via L-ribulose
Organism: Shewanella sp. (strain W3-18-1)

Class: Carbohydrate degradation

Sub-pathway: D-xylulose 5-phosphate from L-arabinose (bacterial route)
Step 1 of 3: L-arabinose isomerase, gene araA (Sputw3181_1946), UniProt A1RJD6, EC 5.3.1.4
  beta-L-arabinopyranose = L-ribulose [RHEA:14821]
  Cofactors: Mn(2+)
  Function: Catalyzes the conversion of L-arabinose to L-ribulose.
  Evidence for the pathway: by sequence model
